Ligand: compound 8h [PMID: 22765894]
Type: synthetic organic

Targets:
1. fibroblast growth factor receptor 1 [FGFR1] (inhibitor, inhibition; pIC50 8.2; human; PMID 22765894)
2. fms related receptor tyrosine kinase 1 [FLT1] (inhibitor, inhibition; pIC50 8.1; human; PMID 22765894)
3. fms related receptor tyrosine kinase 3 [FLT3] (inhibitor, inhibition; pIC50 9.1; human; PMID 22765894)
4. fms related receptor tyrosine kinase 4 [FLT4] (inhibitor, inhibition; pIC50 8.5; human; PMID 22765894)
5. kinase insert domain receptor [KDR] (inhibitor, inhibition; pIC50 8.4; human; PMID 22765894)
6. KIT proto-oncogene, receptor tyrosine kinase [KIT] (inhibitor, inhibition; pIC50 8.0; human; PMID 22765894)
7. mitogen-activated protein kinase kinase kinase kinase 3 [MAP4K3] (inhibitor, inhibition; pIC50 7.6; human; PMID 22765894)
8. platelet derived growth factor receptor alpha [PDGFRA] (inhibitor, inhibition; pIC50 8.5; human; PMID 22765894)
9. platelet derived growth factor receptor beta [PDGFRB] (inhibitor, inhibition; pIC50 8.9; human; PMID 22765894)
10. ribosomal protein S6 kinase A3 [RPS6KA3] (inhibitor, inhibition; pIC50 8.5; human; PMID 22765894)
11. SRC proto-oncogene, non-receptor tyrosine kinase [SRC] (inhibitor, inhibition; pIC50 7.5; human; PMID 22765894)